Nucleoplasm
Organism: Homo sapiens
Source: UniProt location, location

Members (202):
1. ABCF1, ACIN1, AHCTF1, AK6, ALKBH2, ANKRD28, ANXA11, APTX, AQR, ATF7, BCLAF1, BNC1, BOP1, BUD23, C19orf84, CBLL1, CCNL1, CCNL2, CDC14B, CDKN2A, CDKN2AIP, CHD6, CHTOP, CIRBP, COPS9, CPSF1, CPSF6, CTCF, DAG1, DAXX, DDX19A, DDX19B, DDX21, DDX55, DHX16, DHX33, DHX9, DIMT1, DIS3, E4F1, ENY2, ESF1, EXOSC10, EXOSC4, EXOSC9, FBL, FBXW7, FEN1, FYTTD1, GCFC2
2. GEMIN5, GEMIN6, GEMIN7, GZF1, HAND1, HAT1, HLTF, HNRNPA2B1, HNRNPF, HNRNPH1, HNRNPH2, HNRNPK, HNRNPL, HNRNPR, HSF1, IFFO1, IK, IVNS1ABP, JMJD6, KAT6A, KDM2A, KIF20B, KRT8, LARP7, LAS1L, LIN9, LMNA, LORICRIN, LRPPRC, LUC7L2, MAEA, MAU2, MCL1, MCM3AP, MDM2, MDN1, MKLN1, MORC3, MRNIP, MSL1, MTREX, MYC, MYG1, NAPEPLD, NOC2L, NOP53, NOP56, NOP58, NPAP1, NPM1
3. NR3C1, NRDE2, NUDT16, NUMA1, NUP98, NUTF2, NVL, NXF1, NXF2B, OARD1, OGG1, PAK1, PCGF3, PCGF5, PELP1, PES1, PHAX, PHF13, PML, PPID, PPP1CA, PPP1CB, PPP1CC, PRMT1, PRPF19, PRPF6, PRR14, PUM3, PYHIN1, PYM1, RANGAP1, RBM11, RBM15, RBM15B, RBM19, RBM7, RECQL5, RIOX1, RMND5A, RNF112, RNF169, RORB, RRP1B, RTCA, RTF1, RUVBL1, RUVBL2, RYBP, SART3, SBDS
4. SCNM1, SDCBP2, SENP3, SET, SETX, SHQ1, SIRT7, SNRNP70, SPATA24, SRP19, SRPK2, SRRT, SRSF2, SURF6, SUV39H1, SYMPK, SYNE2, TENT4A, TERT, TEX10, THAP1, THOC1, THRAP3, TLK2, TOP1, TOP2A, TOP2B, TPRN, TRAIP, TRIP12, TRMT112, TTC4, TTF1, UBN1, USP28, VIRMA, VPS25, WDHD1, WDR12, WDR18, WDR43, WRN, WTAP, XPO1, YY1AP1, ZBTB1, ZBTB42, ZC3H13, ZCCHC8, ZCRB1
5. ZMIZ1, ZNF451